UMP biosynthesis via salvage pathway in Streptococcus equi subsp. zooepidemicus (strain H70)

Class: Pyrimidine metabolism

Sub-pathway: UMP from uracil
Step 1 of 1: Uracil phosphoribosyltransferase, gene upp (SZO_03570), UniProt C0MGT4, EC 2.4.2.9
  UMP + diphosphate = 5-phospho-alpha-D-ribose 1-diphosphate + uracil [RHEA:13017]
  Cofactors: Mg(2+)
  Regulation: Allosterically activated by GTP.
  Function: Catalyzes the conversion of uracil and 5-phospho-alpha-D-ribose 1-diphosphate (PRPP) to UMP and diphosphate.
  Evidence for the pathway: by sequence model

Sub-pathway: UMP from uridine
Step 1 of 1: Uridine kinase, gene udk (SZO_13260), UniProt C0MCM8, EC 2.7.1.48
  uridine + ATP = UMP + ADP + H(+) [RHEA:16825]
  cytidine + ATP = CMP + ADP + H(+) [RHEA:24674]
  Location: Cytoplasm
  Evidence for the pathway: by sequence model
